Pathway figure: Proposed mechanism by which the microglial LCN2-MC4R signaling axis drives silica-induced neuronal loss
Paper: A microglial LCN2-MC4R signaling axis drives silica-induced neuronal damage via C1q release. Xia Li, et al. J Neuroinflammation. 2026;23(NA). PMC12911259, F9
Candidate Homo sapiens genes, from OCR of the figure and alias matching: MC4R, LCN2, C3

Caption: Proposed mechanism by which the microglial LCN2-MC4R signaling axis drives silica-induced neuronal loss. Silica exposure in the lungs triggers the release of LCN2. Both LCN2 and TNF-α then travel to the hippocampus, cross the blood-brain barrier, and activate microglia. In microglia, LCN2 binds to the MC4R, activating the cAMP/PKA/NF-κB signaling pathway. This activation stimulates microglia to release C1q, which initiates the complement cascade, leading to C3 deposition on neurons. These C3-tagged neurons are subsequently targeted by microglia, resulting in neuronal loss
